TFB4 (SGD:S000006260)
GO-CAM causal activity model. Organism: Saccharomyces cerevisiae S288C.

Annotated activities:
- TFB4 acts in nucleotide-excision repair [mutant phenotype: PMID 10506223]
- TFB4 acts in transcription by RNA polymerase II [direct assay: PMID 19818408]
- TFB4 has zinc ion binding [automatically integrated combinatorial: PMID 30358795]
Other statements:
- TFB4 (contributes to RNA polymerase II general transcription initiation factor activity) [curator inference: PMID 19818408]
- TFB4 (part of nucleotide-excision repair factor 3 complex) [physical interaction: PMID 10681587]
- TFB4 (part of transcription factor TFIIH core complex) [direct assay: PMID 19818408]
- TFB4 (part of transcription factor TFIIH holo complex) [direct assay: PMID 19818408]